(4Z,7Z,10Z,13Z,16Z,19Z)-22-hydroxydocosahexaenoate (cpd35203) in ModelSEED biochemistry

formula C22H31O3, charge -1, mass 343.485; SMILES O=C([O-])CC/C=C\C/C=C\C/C=C\C/C=C\C/C=C\C/C=C\CCO; InChIKey DTRUULZFBQUZPD-OAKYPOHLSA-M

Synonyms: (4Z,7Z,10Z,13Z,16Z,19Z)-22-hydroxydocosa-4,7,10,13,16,19-hexaenoate; (4Z,7Z,10Z,13Z,16Z,19Z)-22-hydroxydocosa-4,7,10,13,16,19-hexaenoiate; 22-HDHA; 22-HDoHE; 22-OH-C22:6(omega-3)(1-); 22-hydroxy-(4Z,7Z,10Z,13Z,16Z,19Z)-DHA; 22-hydroxy-(4Z,7Z,10Z,13Z,16Z,19Z)-DHA(1-); 22-hydroxy-(4Z,7Z,10Z,13Z,16Z,19Z)-docosahexaenoate

MetaCyc CPD-16909; ChEBI 77015

Formed in:
- O2 + Docosahexaenoic acid + Reduced flavin <=> H2O + H+ + Flavin + (4Z,7Z,10Z,13Z,16Z,19Z)-22-hydroxydocosahexaenoate (rxn46604, EC 1.14.14.79)
- O2 + Docosahexaenoic acid + reduced [NADPH--hemoprotein reductase] <=> H2O + H+ + (4Z,7Z,10Z,13Z,16Z,19Z)-22-hydroxydocosahexaenoate + oxidized [NADPH--hemoprotein reductase] (rxn51118)